Organism: Aspergillus fumigatus (strain ATCC MYA-4609 / CBS 101355 / FGSC A1100 / Af293) (Neosartorya fumigata)

Sub-pathway: isopentenyl diphosphate from (R)-mevalonate
Step 1 of 3: Mevalonate kinase erg12, gene erg12, UniProt Q4WP25, EC 2.7.1.36
  (R)-mevalonate + ATP => (R)-5-phosphomevalonate + ADP + H(+) [RHEA:17065] PMID:22106303
  Cofactors: Mg(2+)
  Location: Cytoplasm, cytosol
  Evidence for the pathway: curator inference (PMID:22106303)
Step 2 of 3: Phosphomevalonate kinase erg8, gene erg8, UniProt Q4WV38, EC 2.7.4.2
  (R)-5-phosphomevalonate + ATP => (R)-5-diphosphomevalonate + ADP [RHEA:16341] PMID:16110826
  Evidence for the pathway: curator inference (PMID:16110826)
Step 3 of 3: Diphosphomevalonate decarboxylase mvd1, gene mvd1, UniProt Q4WNV9, EC 4.1.1.33
  (R)-5-diphosphomevalonate + ATP => isopentenyl diphosphate + ADP + CO2 + phosphate [RHEA:23732] PMID:16110826
  Evidence for the pathway: curator inference (PMID:16110826)

Pathway: isopentenyl diphosphate biosynthesis via mevalonate pathway (isoprenoid biosynthesis) in Aspergillus fumigatus (strain ATCC MYA-4609 / CBS 101355 / FGSC A1100 / Af293) (Neosartorya fumigata).
